MNXR203193: reaction in the MetaNetX namespace

Reaction: 4-ethylbenzaldehyde (MNXM117893) + H2O2 (MNXM732620) = 4-ethylbenzyl alcohol (MNXM37442) + O2 (MNXM735438)
Mass and charge balanced.
Compounds:
- 4-ethylbenzaldehyde (MNXM117893; chebi:167400), C9H10O, charge 0, SMILES CCC1=CC=C(C=O)C=C1
- H2O2 (MNXM732620; chebi:16240), H2O2, charge 0, SMILES [H]OO[H]
- 4-ethylbenzyl alcohol (MNXM37442; chebi:231519), C9H12O, charge 0, SMILES CCC1=CC=C(CO)C=C1
- O2 (MNXM735438; chebi:15379), O2, charge 0, SMILES O=O

The same reaction in each source database:
- Rhea 80467: 4-ethylbenzyl alcohol + O2 = 4-ethylbenzaldehyde + H2O2
